Desoxycorticosterone
organism not stated, Comparative Toxicogenomics Database, MeSH D003900

Desoxycorticosterone results in increased expression of:
- EDN1 (PMID 15834289)

Interactions in context:
- [Desoxycorticosterone co-treated with Sodium Chloride] results in increased expression of EDN1 (PMID 22431579)
- NOS3 protein inhibits the reaction [Desoxycorticosterone results in increased abundance of Superoxides] (PMID 11834524)
- Desoxycorticosterone binds to and results in decreased activity of NR3C1 protein (PMID 15736964)
- SOD2 protein inhibits the reaction [Desoxycorticosterone results in increased abundance of Superoxides] (PMID 11834524)
